Sco-GEM: L-alanine fermentation to propanoate and acetate
Organism: Streptomyces coelicolor A3(2)
1 reaction and 3 genes.
The model file names no subsystems; reactions are grouped by the subsystem or pathway that their identifiers have in BiGG, VMH, KEGG or MetaCyc, so a group may be only a fragment of its pathway.

1. acryloyl-CoA reductase (ACRCOAR), EC 1.3.1.95
   H+ + NADH + Acryloyl-CoA -> NAD+ + Propanoyl-CoA  (cytoplasm)
   Genes: G_SCO0312 [SCO0312] or G_SCO6938 [SCO6938] or G_SCO5984 [SCO5984]
   Rhea 34474; MetaNetX MNXR113527

Genes: G_SCO0312, G_SCO6938, G_SCO5984